Pathway figure: Fructose in Non-Alcoholic Steatohepatitis: Old Relationship and New Insights
Paper: The Role of Fructose in Non-Alcoholic Steatohepatitis: Old Relationship and New Insights. Alessandro Federico, et al. Nutrients. 2021 Apr;13(4):1314. PMC8074203, F2

Caption: Fructose pathway involved in lipogenesis and insulin resistance. In the liver, fructose is metabolized as pyruvate via fructolysis, generating citrate and, successively, acetyl-CoA for lipogenesis. Dietary fructose is also converted by gut microbiota into acetate that is converted in acetyl-CoA by ACSS2 supplying the de novo lipogenesis. Fructose may directly activate SREBP1c and ChREBP, potent inducers of DNL genes such as ACSS2, contributing to the development of steatosis. ChREBP is active also on glucose production, inducing metabolic gene expression such as pyruvate kinase and glucose-6-phosphate, resulting in an increased gluconeogenesis. Furthermore, high fructose diet may reduce the expression of IRS and FoxO1, resulting in an inhibition of insulin signaling and an increased plasma glucose expression. On the contrary, as a compensatory mechanism, ChREBP activates the expression of several enzymes and hormones that modulate the sugar consumption, suppressing the sweet taste preference. ACSS2, Acetyl-CoA synthetase short-chain family member 2; ChREBP, carbohydrate-responsive element-binding protein; DNL, de novo lipogenesis; FGF-21, fibroblast growth factor—21; FoxO1, forkhead box O1; IRS, insulin receptor substrate; SREBP1c, sterol regulatory element-binding protein 1c.
